Sulfur assimilation pathway and major sulfur metabolites
Links Between Ethylene and Sulfur Nutrition—A Regulatory Interplay or Just Metabolite Association?. Anna Wawrzynska, et al. Front Plant Sci. 2015;6:1053. PMC4664752, F1

An overview of the sulfur assimilation pathway and major sulfur metabolites. Only the selected metabolites (black fonts) and selected enzymes (blue fonts) of the pathway are presented. ACC, 1-aminocyclopropane-1-carboxylate; ACO, ACC oxidase; ACS, ACC synthase; APK, APS kinase; APR, APS reductase; APS, adenosine 5′-phosphosulfate; ATPS, ATP sulfurylase; dcSAM, decarboxylated SAM; GSH, reduced glutathione; KMB, α-keto-γ-methylthiobutyric acid; MTA, S-methyl-5′-thioadenosine; MTR, S-methyl-5-thio-D-ribose; NAS, nicotianamine synthase; PAP, 3′-phosphoadenosine 5′-phosphate; PAPS, 3′-phosphoadenosine 5′-phosphosulfate; PSK, phytosulfokine; SAM, S-adenosylmethionine; SAMDC, SAM decarboxylase; SAMS, SAM synthase; SiR, sulfite reductase; SULTR, sulfate transporter; TPST, tyrosylprotein sulfotransferase.
